Candidate Homo sapiens genes, from OCR of the figure and alias matching: ANGPT2, VPS51, CFAP97, MTG1, SGCB, GUCY1A2, GUCY1A1, GUCY1B1, GUCY1B2

Caption: Schematic representation of the most important extracellular signaling pathway of AT2Rs: the autacrine/paracrine bradykinin (BK)-nitric oxide (NO)- cyclic GMP (cGMP) cascade. Recent studies also suggest that NO and cGMP may function as signaling molecules intracellularly in nuclei and mitochondria. Ang II = angiotensin II; HMW = high molecular weight; GTP = guanosine triphosphate; sGC = soluble guanylyl cyclase
Paper: AT2 RECEPTORS: BENEFICIAL COUNTER-REGULATORY ROLE IN CARDIOVASCULAR AND RENAL FUNCTION. Shetal H. Padia, et al. Pflugers Arch. ;465(1):99-110. PMC3548020, F2
Pathway figure: Schematic representation of the most important extracellular signaling pathway of AT2Rs: the autacrine/paracrine bradykinin (BK)-nitric oxide (NO)- cyclic GMP (cGMP) cascade
